The cross-talks between the Notch and the IGF signaling
The Emerging Role of Insulin and Insulin-Like Growth Factor Signaling in Cancer Stem Cells. Roberta Malaguarnera, et al. Front Endocrinol (Lausanne). 2014;5:10. PMC3912738, Figure 4

Schematic representation of the cross-talks between the Notch and the IGF signaling. The Notch receptor is activated by the binding to ligands (Delta-like 1/3/4; Jagged-1/2) presented by a neighboring cell. Notch activation requires three consecutive proteolytic cleavages. The final cleavage is mediated by a γ-secretase complex, which releases an active fragment (Notch-IC). Notch-IC, then, translocates into the nucleus where it interacts with the DNA-binding protein CSL (suppressor of Hairless), a constitutive transcription repressor. Upon Notch-IC binding, CSL undergoes allosteric modifications, which displace co-repressors and recruit co-activators (CoAs) to activate transcription. Notch dependent signaling induces several genes associated with differentiation, survival, stemness, and EMT. Notch target genes include Hes and Hey family of basic helix-loop-helix transcription factors, D-cyclins, transcription and growth factors relevant to EMT and to IGF-IR/PI3K pathway. Notch signaling is often and aberrantly activated by hypoxia through HIF-1-α. Under hypoxic conditions, Notch-1 stimulates IGF-IR transcription by regulating its promoter and amplifying the mitogenic effects mediated by IGF-IR/PI3K signaling.

Possible Homo sapiens genes, matched automatically to the figure's text: IRS1, PTEN, MTOR, HIF1A
